MNXR171708: reaction in the MetaNetX namespace

Reaction: UDP (MNXM1102128) + H(+) (MNXM1) + pregnenolone 3-beta-D-glucoside (MNXM747827) = UDP-alpha-D-glucose (MNXM1364019) + pregnenolone (MNXM735193)
Mass and charge balanced.
Compounds:
- UDP (MNXM1102128; chebi:58223), C9H11N2O12P2, charge -3, SMILES O=C1C=CN([C@@H]2O[C@H](COP(=O)([O-])OP(=O)([O-])[O-])[C@@H](O)[C@H]2O)C(=O)N1
- H(+) (MNXM1; mnx:PROTON), H, charge 1, SMILES [H+]
- pregnenolone 3-beta-D-glucoside (MNXM747827; chebi:145044), C27H42O7, charge 0, SMILES CC(=O)[C@H]1CC[C@H]2[C@@H]3CC=C4C[C@@H](O[C@@H]5O[C@H](CO)[C@@H](O)[C@H](O)[C@H]5O)CC[C@]4(C)[C@H]3CC[C@]12C
- UDP-alpha-D-glucose (MNXM1364019; chebi:58885), C15H22N2O17P2, charge -2, SMILES O=C1C=CN([C@@H]2O[C@H](COP(=O)([O-])OP(=O)([O-])O[C@H]3O[C@H](CO)[C@@H](O)[C@H](O)[C@H]3O)[C@@H](O)[C@H]2O)C(=O)N1
- pregnenolone (MNXM735193; chebi:16581), C21H32O2, charge 0, SMILES CC(=O)[C@H]1CC[C@H]2[C@@H]3CC=C4C[C@@H](O)CC[C@]4(C)[C@H]3CC[C@]12C

The same reaction in each source database:
- Rhea 61824: pregnenolone + UDP-alpha-D-glucose = pregnenolone 3-beta-D-glucoside + UDP + H(+)
